Organism: Sus scrofa
EC: 3.4.21.36
Specific function: Acts upon elastin.
Domains: Trypsin (PF00089)

## Associated metabolites
Elastin

## Gene Ontology
Biological process: proteolysis
Cellular component: extracellular space
Molecular function: serine-type endopeptidase activity; metal ion binding

## References
PMID 10620133, PMID 3528137, PMID 3648024, PMID 4578945, PMID 5415108, PMID 628010, PMID 5415110, PMID 7922044

Protein: Chymotrypsin-like elastase family member 1 (gene CELA1, UniProt P00772, HMDBP13390); also called Elastase-1